MNXR109734: R05648

Reaction: H(+) (MNXM1) + pyruvate (MNXM23) + 1-hydroxy-2-naphthaldehyde (MNXM6614) = cis-4-(1'-Hydroxynaphth-2'-yl)-2-oxobut-3-enoate (MNXM7184) + H2O (WATER)
Mass and charge balanced.
EC numbers: 4.1.2.-

The same reaction in each source database:
- KEGG R05648: cis-4-(1'-Hydroxynaphth-2'-yl)-2-oxobut-3-enoate + H2O <=> 1-Hydroxy-2-naphthaldehyde + Pyruvate
- ModelSEED rxn03920 (R05648): H2O + cis-4-(1'-Hydroxynaphth-2'-yl)-2-oxobut-3-enoate = Pyruvate + 1-Hydroxy-2-naphthaldehyde
